Parageobacillus thermoglucosidasius NCIMB 11955 genome-scale model (BioModels BIOMD0000001084): 00000 - Exchange reactions
Organism: Parageobacillus thermoglucosidasius
84 reactions.

Boundary reactions, extracellular space, both ways: Chloride; Ammonium; C00029; C14818; C00001; C00011; Proton; C00080; Phosphate; Sulfate; Potassium; Magnesium; Calcium.
Boundary reactions, extracellular space, leaves the system: Thiamin; D-Ribose; Glycerol; L-Asparagine; Pyridoxal phosphate; C00080; Biomass; D-Galactose; C00080; D-Mannose; Arbutin; Salicin; Trehalose; Acetate; C00080; C00080; C00080; C00080; D-Fructose; L-arabinose; D-xylose; Mannitol; Cellobiose; Sucrose; D-Sorbitol; N-Acetyl-D-glucosamine; Maltose; L-rhamnose; Melibiose; Gentiobiose; D-Turanose; 2-Keto-D-gluconic acid; 5-Dehydro-D-gluconate; Methyl D-glucopyranoside; D-tagatose; Amylose; Pyruvate; 3-Mercaptolactate; Butanoate; N-Acetylmuramate; cellulose; Selenate; Epimelibiose; Methaneselenol; Methylselenic acid; Isomaltose; Glycine; L-Alanine; L-Valine; L-Leucine; L-Isoleucine; L-Serine; L-Threonine; L-Phenylalanine; L-Tyrosine; L-Tryptophan; L-Cysteine; L-Methionine; L-Lysine; L-Arginine; L-Histidine; L-Aspartate; L-Glutamate; L-Glutamine; L-Proline; Glycine betaine; Nitrate; Nitrite; Formate; Urea.
Boundary reactions, extracellular space, enters the system: C00007.